# neuronal pentraxin receptor
KEGG ortholog K25710
Symbol: NPTXR

[Functional classification]
KEGG Orthology (KO) > Not Included in Pathway or Brite > Unclassified: signaling and cellular processes > Signaling proteins

[Genes in model organisms]
Homo sapiens (human): NPTXR
Mus musculus (house mouse): Npcd, Nptxr
Rattus norvegicus (rat): Nptxr
Danio rerio (zebrafish): nptxrb

[References]
Dodds DC et al. Neuronal pentraxin receptor, a novel putative integral membrane pentraxin that interacts with neuronal pentraxin 1 and 2 and taipoxin-associated calcium-binding protein 49. J Biol Chem 272:21488-94 (1997) PMID:9261167
Kirkpatrick LL et al. Biochemical interactions of the neuronal pentraxins. Neuronal pentraxin (NP) receptor binds to taipoxin and taipoxin-associated calcium-binding protein 49 via NP1 and NP2. J Biol Chem 275:17786-92 (2000) doi:10.1074/jbc.M002254200
